MNXR206609: reaction in the MetaNetX namespace

Reaction: H(+) (MNXM1) + 20,20-dihydroxyleukotriene B4(1-) (MNXM734700) + O2 (MNXM735438) + NADPH (MNXM738702) = NADP(+) (MNXM5) + 20-trihydroxy-leukotriene-B4 (MNXM734723) + H2O (WATER)
Mass and charge balanced.
Compounds:
- H(+) (MNXM1; mnx:PROTON), H, charge 1, SMILES [H+]
- 20,20-dihydroxyleukotriene B4(1-) (MNXM734700; chebi:133437), C20H31O6, charge -1, SMILES O=C([O-])CCC[C@H](O)/C=C\C=C\C=C\[C@H](O)C/C=C\CCCCC(O)O
- O2 (MNXM735438; chebi:15379), O2, charge 0, SMILES O=O
- NADPH (MNXM738702; chebi:57783), C21H26N7O17P3, charge -4, SMILES NC(=O)C1=CN([C@@H]2O[C@H](COP(=O)([O-])OP(=O)([O-])OC[C@H]3O[C@@H](N4C=NC5=C4N=CN=C5N)[C@H](OP(=O)([O-])[O-])[C@@H]3O)[C@@H](O)[C@H]2O)C=CC1
- NADP(+) (MNXM5; chebi:58349), C21H25N7O17P3, charge -3, SMILES NC(=O)C1=CC=C[N+]([C@@H]2O[C@H](COP(=O)([O-])OP(=O)([O-])OC[C@H]3O[C@@H](N4C=NC5=C4N=CN=C5N)[C@H](OP(=O)([O-])[O-])[C@@H]3O)[C@@H](O)[C@H]2O)=C1
- 20-trihydroxy-leukotriene-B4 (MNXM734723; biggM:CE3554), C20H31O7, charge -1, SMILES O=C([O-])CCC[C@@H](O)/C=C\C=C\C=C\[C@@H](O)C/C=C\CCCCC(O)(O)O
- H2O (WATER; mnx:WATER), H2O, charge 0, SMILES [H]O[H]

The same reaction in each source database:
- VMH RE3015C: O2 + h + Nicotinamide adenine dinucleotide phosphate - reduced + 20-dihydroxyleukotriene B4 => Water + Nicotinamide adenine dinucleotide phosphate + 20-trihydroxy-leukotriene-B4
- VMH RE3015R: O2 + h + Nicotinamide adenine dinucleotide phosphate - reduced + 20-dihydroxyleukotriene B4 => Water + Nicotinamide adenine dinucleotide phosphate + 20-trihydroxy-leukotriene-B4
